Genome-scale metabolic model of Staphylococcus epidermidis ATCC 12228 (BioModels MODEL2012220002): sep00999
Organism: Staphylococcus epidermidis ATCC 12228
1 reaction and 1 gene.

1. Methionine adenosyltransferase, EC 2.5.1.6
   ATP + H2O + L-Methionine => S-Adenosyl-L-methionine + Phosphate + Diphosphate  (cytosol)
   Genes: NP_765013.1